Septin-10 (gene SEPT10, UniProt Q9P0V9, HMDBP08577, locus 2q13)

Organism: Homo sapiens
Location: Cytoplasm; Cytoplasm; cytoskeleton
General function: Involved in GTP binding
Specific function: Filament-forming cytoskeletal GTPase. May play a role in cytokinesis (Potential)
Domains: Septin (PF00735)

Associated metabolites:
Guanosine triphosphate

Gene Ontology:
Component: septin complex; macromolecular complex; protein complex
Function: nucleotide binding; gtp binding; guanyl ribonucleotide binding; guanyl nucleotide binding; purine nucleotide binding; protein binding; binding
Process: cellular process; cell cycle

References:
PMID 14702039, PMID 15815621, PMID 15489334, PMID 18669648, PMID 12711328, PMID 15915442